syne3 (ZFIN:ZDB-GENE-070209-271)
Organism: Danio rerio
Type: Gene Ontology causal activity model

Other statements:
- syne3 (located in intermediate filament cytoskeleton) [mutant phenotype: PMID 21303928]